Pathway figure: Knowledge mapping of autophagy in osteoarthritis from 2004 to 2022: A bibliometric analysis
Paper: Knowledge mapping of autophagy in osteoarthritis from 2004 to 2022: A bibliometric analysis. Jiahe Liao, et al. Front Immunol. 2023;14:1063018. PMC10033547, F8

Caption: Current hotspots in autophagy pathway research in OA. Autophagy can be induced by oxidative stress. The kinase mTOR is a critical regulator of autophagy. Activation of mTOR (and consequently AKT and MAPK signaling) can inhibit autophagy. In contrast, negative regulation of mTOR (and thus, AMPK and p53 signaling) will promote autophagy. On inhibition of mTOR, downstream ULK1, Beclin1, phosphatidylinositol 3-kinase complex type 3 (PIK3C3), and LC3-II complexes, act together to promote autophagy and control autophagosome formation. While in mitophagy, the process is formed by the recruitment of the p62/SQSTM1 by the PINK1 to bind to LC3. After the autophagosome matures, it fuses with the lysosome to produce an autolysosome. The enclosed cargo is then degraded, while the nutrients and metabolites are released and re-utilized. In normal cartilage, the expression of ULK, Beclin1, and LC3 is increased, while that of mTOR is inhibited. High levels of autophagy and the polarization of anti-inflammatory M2 macrophages act as cell survival mechanisms. In OA cartilage, the expression of ULK, Beclin1, and LC3 is decreased. Consequently, autophagy is attenuated due to a drop in mTOR inhibiting factor levels, resulting in mitochondrial dysfunction, oxidative stress, inflammatory cytokine production.
